Organism: Homo sapiens
Assembly: heterodimer

Components:
NFKB2 processed chain (Nuclear factor NF-kappa-B p100 subunit, UniProt Q00653-PRO_0000030322), 1 copy
RELB (Transcription factor RelB, UniProt Q01201), 1 copy

Evidence: biological system reconstruction evidence based on inference from background scientific knowledge used in manual assertion (ECO:0005547)
References: PMID 30205516, PMID 17072323

Complex: NF-kappaB DNA-binding transcription factor complex, p52/RelB
Complex Portal accession: CPX-5831

Transcription factor that binds at kappa-B sites in the DNA of it target genes where it acts as a transcriptional activator. Present in almost all cell types and is the endpoint of a series of signal transduction events that are initiated by a vast array of stimuli related to many biological processes such as inflammation, immunity, differentiation, cell growth, tumorigenesis and apoptosis.

Properties: The NF-kappaB family consists of five proteins: p65 (RELA), RelB (RELB), c-Rel(REL), p50 (NFKB1), and p52 (NFKB2). Unlike the other subunits, NFKB1 and NFKB2 are synthesized as precursors (p105 and p100) which are proteolytically cleaved to p50 and p52, respectively. The NF-kappaB subunits, which form homo- and hetero-dimers via RHD domains, are kept inactive in the cytoplasm by inhibitor of kappaB proteins (IkappaB); phosphorylation and degradation of IkappaB through activation of the NF-kappaB signalling pathway leads to the translocation of NF-kappaB dimers into the nucleus.

Gene Ontology: positive regulation of transcription by RNA polymerase II (GO:0045944); NF-kappaB complex (GO:0071159); RNA polymerase II transcription regulatory region sequence-specific DNA binding (GO:0000977)